Pathway figure: Intestinal Permeability Is a Mechanical Rheostat in the Pathogenesis of Liver Cirrhosis
Paper: Intestinal Permeability Is a Mechanical Rheostat in the Pathogenesis of Liver Cirrhosis. Norihisa Nishimura, et al. Int J Mol Sci. 2021 Jul;22(13):6921. PMC8267717, F2
Automatic matches of the figure's words to Homo sapiens gene names (unchecked): LBP, TLR4, MYD88, IRAK1, IRAK4, TRAF6, CD14, IRF3

Caption: Intracellular signaling of the TLR4 pathway via LPS binding. Liver cells such as Kupffer cells and hepatic stellate cells contain TLR4, which mediates the innate immunity response. LPS binding to LPS binding protein, which is a translocator for LPS, attaches to TLR4 and stimulates its downstream signal, including NF-κB and mitogen-activated protein kinase, which induces the transcription of proinflammatory cytokines and chemokines such as TNF-α, IL-1, and IL-6. These inflammatory cytokines cause liver inflammation as well as activating hepatic stellate cells, leading to excessive production of the extracellular matrix, which suggests that chronic exposure of LPS can result in the progression of liver fibrosis, culminating in liver cirrhosis.
